Pathway figure: Next-generation sequencing analysis of circulating micro-RNA expression in response to parabolic flight as a spaceflight analogue
Paper: Next-generation sequencing analysis of circulating micro-RNA expression in response to parabolic flight as a spaceflight analogue. Peter Jirak, et al. NPJ Microgravity. 2020;6:31. PMC7606465, F7
Text mining of the figure suggests these Homo sapiens genes: CDK2, TP53, MDM2, E2F1, ATM, CDK4

Caption: Target network analysis for the four differentially regulated miRNAs—p53 signaling pathway (blue), cell cycle (green).
